Pathway: L-valine biosynthesis
Organism: Burkholderia vietnamiensis (strain G4 / LMG 22486) (Burkholderia cepacia (strain R1808))

Class: Amino-acid biosynthesis

Sub-pathway: L-valine from pyruvate
Step 2 of 4: Ketol-acid reductoisomerase (NADP(+)), gene ilvC (Bcep1808_2347), UniProt A4JGE3, EC 1.1.1.86
  (2R)-2,3-dihydroxy-3-methylbutanoate + NADP(+) = (2S)-2-acetolactate + NADPH + H(+) [RHEA:22068]
  (2R,3R)-2,3-dihydroxy-3-methylpentanoate + NADP(+) = (S)-2-ethyl-2-hydroxy-3-oxobutanoate + NADPH + H(+) [RHEA:13493]
  Cofactors: Mg(2+)
  Evidence for the pathway: by sequence model
Step 3 of 4: Dihydroxy-acid dehydratase, gene ilvD (Bcep1808_4698), UniProt A4JN03, EC 4.2.1.9
  (2R)-2,3-dihydroxy-3-methylbutanoate => 3-methyl-2-oxobutanoate + H2O [RHEA:24809]
  (2R,3R)-2,3-dihydroxy-3-methylpentanoate => (S)-3-methyl-2-oxopentanoate + H2O [RHEA:27694]
  Cofactors: [2Fe-2S] cluster, Mg(2+)
  Evidence for the pathway: by sequence model
